SynGO synapse annotation of Pura
Organism: Mus musculus
Type: Gene Ontology causal activity model
Rationale: Puralpha and PSD-95 co-localised in mature hippocampal neurons DIV15. 24/9/2017 Pim - Literal: "Puralpha immunoreactivity exhibited a granular staining pattern along dendrites (Figure 1A). About one-third of Puralpha granules were colocalized with PSD-95 (Figure 1, A and E). This suggests that some of the Puralpha-positive RNA granules are localized in postsynaptic spines, given that they are specifically localized to dendrites but not axons". Experimental description: E16 ICR mice

Annotated activities:
1. activity of Pura [cell-based assay, confocal microscopy, immunodetection assay: PMID 28404748]
   occurs in: postsynapse (part of glutamatergic synapse (part of hippocampal formation)) [PMID 28404748]

Gene products: Pura